Pathway figure: Schematic diagram of the proposed nematocidal mechanism of 1,4-NQ
Paper: 1,4-Naphthoquinone Triggers Nematode Lethality by Inducing Oxidative Stress and Activating Insulin/IGF Signaling Pathway in Caenorhabditis elegans. Jia Wang, et al. Molecules. 2017 May;22(5):798. PMC6154497, F7
Automatic matches of the figure's words to Homo sapiens gene names (unchecked): SOD1, SCGB1D4, NR5A1, SOD2, SOD3

Caption: Schematic diagram of the proposed nematocidal mechanism of 1,4-NQ. Solid line, virulence mechanisms of 1,4-NQ; dashed line, resistance response of nematodes.
